4'-O-Methylnorbelladine
KEGG compound C16702

Properties:
- Formula: C16H19NO3
- Exact mass: 273.1365
- Mol weight: 273.33

Reactions:
- Norbelladine + S-Adenosyl-L-methionine <=> 4'-O-Methylnorbelladine + S-Adenosyl-L-homocysteine (R08437, EC 2.1.1.336)
- 4'-O-Methylnorbelladine <=> Noroxopluviine (R08438)
- 4'-O-Methylnorbelladine + [Reduced NADPH---hemoprotein reductase] + Oxygen <=> N-Demethylnarwedine + [Oxidized NADPH---hemoprotein reductase] + 2 H2O (R08440, EC 1.14.19.-)
- 4'-O-Methylnorbelladine + [Reduced NADPH---hemoprotein reductase] + Oxygen <=> (4aS,10bR)-Noroxomaritidine + [Oxidized NADPH---hemoprotein reductase] + 2 H2O (R11482, EC 1.14.19.50)
- 4'-O-Methylnorbelladine + [Reduced NADPH---hemoprotein reductase] + Oxygen <=> (4aR,10bS)-Noroxomaritidine + [Oxidized NADPH---hemoprotein reductase] + 2 H2O (R11483, EC 1.14.19.50)

Pathways:
- Isoquinoline alkaloid biosynthesis (map00950)
- Biosynthesis of alkaloids derived from shikimate pathway (map01063)
- Biosynthesis of secondary metabolites (map01110)

Cross-references:
- PubChem: 96023226
- NIKKAJI: J1.010.314B
